Plumbagin suppresses epithelial to mesenchymal transition and stemness via inhibiting Nrf2-mediated signaling pathway in human tongue squamous cell carcinoma cells.
Plumbagin suppresses epithelial to mesenchymal transition and stemness via inhibiting Nrf2-mediated signaling pathway in human tongue squamous cell carcinoma cells. Shu-Ting Pan, et al. Drug Des Devel Ther. 2015;9:5511-5551. PMC4599573, F1

Proteomic analysis reveals a network of signaling pathways regulated by PLB in SCC25 cells.Notes: A network of signaling pathways was analyzed by IPA according to the 398 molecules and 101 related pathways that were regulated by PLB in SCC25 cells.Abbreviations: IPA, Ingenuity Pathway Analysis; PLB, plumbagin.

Candidate Homo sapiens genes, from OCR of the figure and alias matching: RHOA, MTOR, RHO, ELF4
